MNXR120172: reaction in the MetaNetX namespace

Reaction: H(+) + dehydrogriseofulvin + NADPH = griseofulvin + NADP(+)
Mass and charge balanced.
Compounds:
- H(+) (MNXM1; mnx:PROTON), H, charge 1, SMILES [H+]
- dehydrogriseofulvin (MNXM48928; chebi:81999), C17H15ClO6, charge 0, SMILES COC1=CC(OC)=C2C(=O)[C@]3(OC2=C1Cl)C(C)=CC(=O)C=C3OC
- NADPH (MNXM738702; chebi:57783), C21H26N7O17P3, charge -4, SMILES NC(=O)C1=CN([C@@H]2O[C@H](COP(=O)([O-])OP(=O)([O-])OC[C@H]3O[C@@H](N4C=NC5=C4N=CN=C5N)[C@H](OP(=O)([O-])[O-])[C@@H]3O)[C@@H](O)[C@H]2O)C=CC1
- griseofulvin (MNXM55679; chebi:27779), C17H17ClO6, charge 0, SMILES COC1=CC(OC)=C(Cl)C2=C1C(=O)[C@@]1(O2)C(OC)=CC(=O)C[C@H]1C
- NADP(+) (MNXM5; chebi:58349), C21H25N7O17P3, charge -3, SMILES NC(=O)C1=CC=C[N+]([C@@H]2O[C@H](COP(=O)([O-])OP(=O)([O-])OC[C@H]3O[C@@H](N4C=NC5=C4N=CN=C5N)[C@H](OP(=O)([O-])[O-])[C@@H]3O)[C@@H](O)[C@H]2O)=C1
EC numbers: 1.3.1

The same reaction in each source database:
- MetaCyc RXN-16539: dehydrogriseofulvin + NADPH + H+ => griseofulvin + NADP+
- Rhea 73943: dehydrogriseofulvin + NADPH + H(+) = griseofulvin + NADP(+)
- ModelSEED rxn43658: NADPH + H+ + Dehydrogriseofulvin = NADP + Griseofulvin
